Archaeal-dolichyl-phosphooligosaccharide (cpd37062) in ModelSEED biochemistry

formula C55H93O4PR, charge -1; SMILES *OP(=O)([O-])OCCC(C)CC/C=C(/C)CC/C=C(/C)CC/C=C(/C)CC/C=C(/C)CC/C=C(/C)CC/C=C(/C)CC/C=C(/C)CC/C=C(\C)CC/C=C(\C)CCCC(C)C

Synonyms: an archaeal dolichyl phosphooligosaccharide

MetaCyc Archaeal-dolichyl-phosphooligosaccharide

Consumed in:
- Protein-L-Asparagine + Archaeal-dolichyl-phosphooligosaccharide <=> H+ + Glycoprotein-Asn-oligosaccharides + CPD-18234 (rxn43692, EC 2.4.99.21)
- Protein-L-Asparagine [inside] + Archaeal-dolichyl-phosphooligosaccharide [inside] <=> H+ [inside] + Glycoprotein-Asn-oligosaccharides [inside] + omega-saturated C55 dolichol phosphate [outside] (rxn59330)